exemestane
Homo sapiens, Comparative Toxicogenomics Database, MeSH C056516

Exemestane results in increased expression of mRNA:
- ABCG4, ADCYAP1R1, CD83, DAB2, DNAAF9, EBF1, GPC2, HOXD11, INPP5K, INTS4, KIF13B, KLK7, METRN, MYBL2, MYO9B, OSTM1, PLCG2, RNF123, RRP12, SLC13A4, SMIM43, SNHG20, TBC1D17, TNFRSF14, TP53TG1, TRIOBP, XIST (PMID 17254854)
- AREG, PGR, TFF1 (PMID 18677558)

Exemestane results in decreased expression of protein:
- MKI67 (PMID 16002280)
- PGR (PMID 15909811)

Exemestane affects the localization of protein:
- AR (PMID 28478275)

Exemestane results in decreased activity of protein:
- CYP19A1 (PMID 15837728)

Interactions in context:
- exemestane binds to and results in increased activity of AR protein (PMID 25752796, 28478275)
- 1,3-bis(4-hydroxyphenyl)-4-methyl-5-(4-(2-piperidinylethoxy)phenol)-1H-pyrazole inhibits the reaction [exemestane binds to and results in increased activity of ESR1 protein] (PMID 18677558)
- exemestane binds to and results in increased activity of ESR1 protein (PMID 18677558, 25752796)
- Fulvestrant inhibits the reaction [exemestane binds to and results in increased activity of ESR1 protein] (PMID 18677558)
- exemestane inhibits the reaction [SLC22A2 protein results in increased uptake of 4-(4-dimethylaminostyryl)-1-methylpyridinium] (PMID 21599003)

Effects on cell and tissue processes:
- exemestane results in decreased aromatase activity, in Breast, MCF-7 Cells (PMID 26141389)
